Thebaine (cpd03683) in ModelSEED biochemistry

formula C19H22NO3, charge 1, mass 311.0; SMILES COC1=CC=C2[C@H]3Cc4ccc(OC)c5c4[C@@]2(CC[NH+]3C)[C@H]1O5; InChIKey FQXXSQDCDRQNQE-VMDGZTHMSA-O

Synonyms: 3,6-dimethoxy-17-methyl-6,7,8,14-tetradehydro-4,5alpha-epoxymorphinan-17-ium

KEGG C06173; MetaCyc CPD-7710; ChEBI 59953

Formed in:
- Salutaridinol acetate <=> Thebaine (rxn03262)
- Neopinone <=> Thebaine (rxn03475, EC 1.14.11.31)
- Salutaridinol acetate => Acetate + H+ + Thebaine (rxn11618, EC 4.2.99.d)
Consumed in:
- Thebaine <=> Oripavine (rxn03476, EC 1.14.11.32)
- O2 + 2-Oxoglutarate + Thebaine => CO2 + Succinate + Formaldehyde + Neopinone (rxn39484, EC 1.14.11.31)
- O2 + 2-Oxoglutarate + Thebaine => CO2 + Succinate + Formaldehyde + Oripavine (rxn39485, EC 1.14.11.32)